mir2190 (ZFIN:ZDB-MIRNAG-091023-11)
GO-CAM causal activity model. Organism: Danio rerio.

Annotated activities:
- ZDB-MIRNAG-091023-11 acts causally upstream of or within response to vitamin D [direct assay: PMID 24650217]